Receptor: Lamp1
Organism: Mus musculus
Protein name: Lysosome-associated membrane glycoprotein 1

Ligands in cell-cell communication lists:
1. Amelx (Amelogenin, X isoform): listed by Baccin 2020, Cain 2020, CellTalkDB, LIANA mouse consensus; GrowthFactor; secreted ligand; curators' verdict: not expressed; PMID 17708745, 17187173
2. Fam3c (Protein FAM3C): listed by LIANA mouse consensus
3. Q6PCW7: listed by OmniPath ligrecextra; PMID 20382373